Curated chemical-gene interactions, Comparative Toxicogenomics Database
Organism: Rattus norvegicus

The compound results in increased expression of protein:
- Cyp1a1, Cyp1a2, Cyp2b1, Cyp2b2, Cyp2e1, Cyp3a23-3a1, Keap1 (PMID 31029719)

The compound results in decreased expression of protein:
- Cat, Nfe2l2, Nqo1, Sod1 (PMID 31029719)

The compound results in increased secretion of protein:
- Gcg (PMID 10582558)

Interactions in context:
- KEAP1 protein affects the reaction [the compound results in decreased expression of CAT protein] (PMID 31029719)
- KEAP1 protein affects the reaction [the compound results in decreased expression of NFE2L2 protein] (PMID 31029719)
- KEAP1 protein affects the reaction [the compound results in decreased expression of NQO1 protein] (PMID 31029719)
- KEAP1 protein affects the reaction [the compound results in decreased expression of SOD1 protein] (PMID 31029719)

Effects on cell and tissue processes:
- 1-aminobenzotriazole inhibits the reaction [the compound results in decreased cellular metabolic process], in Embryo, Mammalian, Hippocampus, Neurons, Cells, Cultured (PMID 31029719)
- Acetylcysteine inhibits the reaction [the compound results in decreased cellular metabolic process], in Embryo, Mammalian, Hippocampus, Neurons, Cells, Cultured (PMID 31029719)
- the compound results in decreased cellular metabolic process, in Embryo, Mammalian, Hippocampus, Neurons, Cells, Cultured (PMID 31029719)
- 1-aminobenzotriazole inhibits the reaction [the compound results in increased cysteine-type endopeptidase activity], in Embryo, Mammalian, Hippocampus, Neurons, Cells, Cultured (PMID 31029719)
- [Acetylcysteine co-treated with 1-aminobenzotriazole] inhibits the reaction [the compound results in increased cysteine-type endopeptidase activity], in Embryo, Mammalian, Hippocampus, Neurons, Cells, Cultured (PMID 31029719)
- Acetylcysteine inhibits the reaction [the compound results in increased cysteine-type endopeptidase activity], in Embryo, Mammalian, Hippocampus, Neurons, Cells, Cultured (PMID 31029719)
- the compound results in increased cysteine-type endopeptidase activity, in Embryo, Mammalian, Hippocampus, Neurons, Cells, Cultured (PMID 31029719)
- 1-aminobenzotriazole inhibits the reaction [the compound results in increased hydrogen peroxide biosynthetic process], in Embryo, Mammalian, Hippocampus, Neurons, Cells, Cultured (PMID 31029719)
- Acetylcysteine inhibits the reaction [the compound results in increased hydrogen peroxide biosynthetic process], in Embryo, Mammalian, Hippocampus, Neurons, Cells, Cultured (PMID 31029719)
- KEAP1 protein affects the reaction [1-aminobenzotriazole inhibits the reaction [the compound results in increased hydrogen peroxide biosynthetic process]], in Embryo, Mammalian, Hippocampus, Neurons, Cells, Cultured (PMID 31029719)
- KEAP1 protein affects the reaction [the compound results in increased hydrogen peroxide biosynthetic process], in Embryo, Mammalian, Hippocampus, Neurons, Cells, Cultured (PMID 31029719)
- the compound results in increased hydrogen peroxide biosynthetic process, in Embryo, Mammalian, Hippocampus, Neurons, Cells, Cultured (PMID 31029719)
- 1-aminobenzotriazole inhibits the reaction [[the compound results in increased lipid catabolic process] which results in increased abundance of Malondialdehyde], in Embryo, Mammalian, Hippocampus, Neurons, Cells, Cultured (PMID 31029719)
- Acetylcysteine inhibits the reaction [[the compound results in increased lipid catabolic process] which results in increased abundance of Malondialdehyde], in Embryo, Mammalian, Hippocampus, Neurons, Cells, Cultured (PMID 31029719)
- KEAP1 protein affects the reaction [[the compound results in increased lipid catabolic process] which results in increased abundance of Malondialdehyde], in Embryo, Mammalian, Hippocampus, Neurons, Cells, Cultured (PMID 31029719)
- the compound results in increased lipid catabolic process, in Embryo, Mammalian, Hippocampus, Neurons, Cells, Cultured (PMID 31029719)
- [the compound results in increased lipid catabolic process] which results in increased abundance of Malondialdehyde, in Embryo, Mammalian, Hippocampus, Neurons, Cells, Cultured (PMID 31029719)
- 1-aminobenzotriazole inhibits the reaction [the compound results in increased protein oxidation], in Embryo, Mammalian, Hippocampus, Neurons, Cells, Cultured (PMID 31029719)
- Acetylcysteine inhibits the reaction [the compound results in increased protein oxidation], in Embryo, Mammalian, Hippocampus, Neurons, Cells, Cultured (PMID 31029719)
- KEAP1 protein affects the reaction [the compound results in increased protein oxidation], in Embryo, Mammalian, Hippocampus, Neurons, Cells, Cultured (PMID 31029719)
- the compound results in increased protein oxidation, in Embryo, Mammalian, Hippocampus, Neurons, Cells, Cultured (PMID 31029719)

Compound: U 40481 (MeSH C025699)
